Target: L1TD1
Organism: Homo sapiens
Identifier: Q5T7N2
Protein name: LINE-1 type transposase domain-containing protein 1

Regulation collected from pathway and interaction resources:
- NANOG (Homeobox protein NANOG) induces transcription of L1TD1 [TFactS, TRRUST, DoRothEA confidence A; PMID 21559406, 22162396]
- AR (Androgen receptor) regulates transcription of L1TD1 [HTRIdb; PMID 20610535]
- E2F4 (Transcription factor E2F4) regulates transcription of L1TD1 [HTRIdb; PMID 17531812]
- POU5F1 (POU domain, class 5, transcription factor 1) induces transcription of L1TD1 [TRRUST, DoRothEA confidence D; PMID 22162396]
- SOX2 (Transcription factor SOX-2) induces transcription of L1TD1 [TRRUST, DoRothEA confidence D; PMID 22162396]

Intercellular roles and location: intracellular